# multidrug/hemolysin transport system ATP-binding protein
KEGG ortholog K11050
Symbol: cylA

Pathways:
- ABC transporters (map02010)

Functional classification:
- KEGG Orthology (KO) > Brite Hierarchies > Protein families: signaling and cellular processes > Transporters
- Transporters > ABC transporters, prokaryotic type > ABC-2 type and other transporters > Multidrug/hemolysin transporter

Cross-references:
- COG: COG1131
- TC: 3.A.1.130

References:
- Gottschalk B et al. Transport of multidrug resistance substrates by the Streptococcus agalactiae hemolysin transporter. J Bacteriol 188:5984-92 (2006) doi:10.1128/JB.00768-05
